Biosynthesis of vancomycin group antibiotics (pathway)

ModelSEED model template for archaea, version 6. Each reaction is followed by the functional roles that bring it into a model.

O2 + 3,5-Dihydroxyphenylacetyl-CoA => CoA + 2 H+ + 3,5-Dihydroxyphenylglyoxylate (rxn04473; conditional)
Pyridoxamine phosphate + 3,5-Dihydroxyphenylglyoxylate <=> Pyridoxal phosphate + 3,5-Dihydroxy-phenylglycine (rxn04483; conditional)
H+ + Pyridoxamine phosphate + dTDP 1-ester with (6R)-5,6-dihydro-4-hydroxy-6-methyl-5-oxo-2H-pyran <=> Pyridoxal phosphate + dTDP-3-amino-2,3,6-trideoxy-D-threo-hexopyranos-4-ulose (rxn04480; gapfilling)
S-Adenosyl-L-methionine + dTDP-3-amino-2,3,6-trideoxy-D-threo-hexopyranos-4-ulose <=> S-Adenosyl-homocysteine + H+ + dTDP-3-amino-2,3,6-trideoxy-C-methyl-D-erythro-hexopyranos-4-ulose (rxn04476; gapfilling)
dTDP-3-amino-2,3,6-trideoxy-C-methyl-D-erythro-hexopyranos-4-ulose <=> dTDP-L-4-oxovancosamine (rxn04477; gapfilling)
NADPH + H+ + dTDP-L-4-oxovancosamine <=> NADP + dTDP-L-epivancosamine (rxn04478; gapfilling)
L-Tyrosine + 4-Hydroxybenzoylformate <=> p-hydroxyphenylpyruvate + L-4-Hydroxyphenylglycine (rxn04475; conditional)
O2 + p-hydroxyphenylpyruvate => CO2 + (S)-4-Hydroxymandelate (rxn11674; conditional)
FMN + H+ + (S)-4-Hydroxymandelate <=> FMNH2 + 4-Hydroxybenzoylformate (rxn04482; conditional)